Signaling by ACTH mediated by MC2R receptor via G-alpha-s (activatory)_Glucocorticoid biosynthesis (Human)
GO-CAM causal activity model. Organism: Homo sapiens.

Steps, upstream to downstream:
1. receptor ligand activity, enabled by POMC [direct assay: PMID 1325670]
   input: MC2R [PMID 1325670]
   occurs in: extracellular region [PMID 1325670]
   part of: adenylate cyclase-activating G protein-coupled receptor signaling pathway (part of positive regulation of glucocorticoid biosynthetic process) [PMID 1325670]
   directly positively regulates (+) step 2 (MC2R corticotropin receptor activity) [direct assay: PMID 8463333]

2. corticotropin receptor activity, enabled by MC2R [direct assay: PMID 1325670]
   input: GNAS [PMID 1325670]
   occurs in: plasma membrane [PMID 19535343]
   part of: adenylate cyclase-activating G protein-coupled receptor signaling pathway (part of positive regulation of glucocorticoid biosynthetic process) [PMID 1325670]
   directly positively regulates (+) step 3 (GNAS G protein activity) [direct assay: PMID 8463333]

3. G protein activity, enabled by GNAS [direct assay: PMID 17110384]
   occurs in: cytoplasmic side of plasma membrane [PMID 12135370]
   part of: adenylate cyclase-activating G protein-coupled receptor signaling pathway [PMID 17110384]
   directly positively regulates (+) step 4 (ADCY6 adenylate cyclase activity) [direct assay: PMID 17110384]

4. adenylate cyclase activity, enabled by ADCY6 [direct assay: PMID 17916776, PMID 23842570]
   output: 3',5'-cyclic AMP [PMID 17916776, PMID 23842570]
   part of: adenylate cyclase-activating G protein-coupled receptor signaling pathway [PMID 17110384]

Gene products: ADCY6, GNAS, MC2R, POMC